MNXR122155: reaction in the MetaNetX namespace

Reaction: isothiocyanato group (MNXM18773) + sulfate (MNXM58) = an N-(sulfonatooxy)alkanimidothioic acid (MNXM96234)
Not balanced or not checked.

The same reaction in each source database:
- MetaCyc RXN-8135: an N-(sulfonatooxy)alkanimidothioic acid => an isothiocyanate + sulfate + H+
- ModelSEED rxn43407: THIOHYDROXIMATE-O-SULFATES = Sulfate + H+ + ISOTHIOCYANATES
